Palladium
Homo sapiens, Comparative Toxicogenomics Database, MeSH D010165

Palladium results in decreased activity of protein:
- TXNRD1 (PMID 20851179)

Interactions in context:
- HLA-DQA1 gene polymorphism affects the susceptibility to Palladium (PMID 8725357)
- HLA-DQB1 gene polymorphism affects the susceptibility to Palladium (PMID 8725357)
- HLA-DRB1 gene polymorphism affects the susceptibility to Palladium (PMID 8725357)
- HLA-DRB4 gene polymorphism affects the susceptibility to Palladium (PMID 8725357)
- HLA-DRB5 gene polymorphism affects the susceptibility to Palladium (PMID 8725357)
- [pyrrolidine analog binds to Palladium binds to Diclofenac] which results in decreased activity of PON1 protein (PMID 29512227)
- [pyrrolidine analog binds to Palladium binds to Mefenamic Acid] which results in decreased activity of PON1 protein (PMID 29512227)

Effects on cell and tissue processes:
- [Niclosamide co-treated with [[2,2',2''-terpyridine binds to Palladium binds to Chlorine] which binds to Saccharin]] results in increased activation of cysteine-type endopeptidase activity involved in apoptotic process, in MCF-7 Cells, Neoplastic Stem Cells (PMID 26234907)
- [[Niclosamide co-treated with [[2,2',2''-terpyridine binds to Palladium binds to Chlorine] which binds to Saccharin]] results in increased activation of cysteine-type endopeptidase activity involved in apoptotic process] which results in increased cleavage of KRT18 protein, in MCF-7 Cells, Neoplastic Stem Cells (PMID 26234907)
- [[2,2',2''-terpyridine binds to Palladium binds to Chlorine] which binds to Saccharin] which results in increased apoptotic chromosome condensation, in MCF-7 Cells, Neoplastic Stem Cells (PMID 26234907)
- Niclosamide promotes the reaction [[[2,2',2''-terpyridine binds to Palladium binds to Chlorine] which binds to Saccharin] which results in increased apoptotic chromosome condensation], in MCF-7 Cells, Neoplastic Stem Cells (PMID 26234907)
- [[2,2',2''-terpyridine binds to Palladium binds to Chlorine] which binds to Saccharin] which results in increased positive regulation of cell death, in MCF-7 Cells, Neoplastic Stem Cells (PMID 26234907)
- Niclosamide promotes the reaction [[[2,2',2''-terpyridine binds to Palladium binds to Chlorine] which binds to Saccharin] which results in increased positive regulation of cell death], in MCF-7 Cells, Neoplastic Stem Cells (PMID 26234907)
